Candidate Mus musculus genes, from OCR of the figure and alias matching: Mal, Ng, Tfam

Caption: Schematic of the NKN‐LNP structure and its therapeutic mechanism for ischemia‐reperfusion injury‐induced AKI. (A) Fabrication strategy for neutrophil‐ and KIM1‐targeting peptide‐functionalized liposomal nanocarriers encapsulating NMN. Selective peptide exposure occurs only under high MMP‐2/9 expression, where NKN‐LNP expose the KIM1‐targeting moiety, enabling precise targeting of injured renal tubular epithelial cells. (B) Structural schematic of the multifunctional targeting peptide KIMNEBP. KIMNEBP is a fusion peptide composed of three sequential functional domains: the KIM1‐targeting motif (CLTHVVWL), the MMP‐2/9–cleavable linker (PLGLAG) essential for cascade activation, and the neutrophil‐binding motif NEBP (GEAIPMSIPPEVK). Together, these segments form the integrated sequence CLTHVVWLPLGLAGGEAIPMSIPPEVK, enabling dual targeting of neutrophils and KIM1‐expressing injured renal tubules. (C) Proposed mechanism of action: Following intravenous administration, NKN‐LNP initially localize to the injury microenvironment via neutrophil‐targeting moieties. Elevated MMP‐2/9 activity at the inflammatory site triggers peptide cleavage, facilitating detachment from neutrophils. Subsequently, KIM1‐targeting peptides enable selective binding to injured tubular epithelial cells, where internalized NMN restores NAD+ levels, activates SIRT3/PGC1‐α pathway, and attenuates mitochondrial dysfunction. This cascade dual‐targeting strategy combats apoptosis and ROS, and ultimately mitigates tubular damage in ischemia‐reperfusion acute kidney injury
Paper: Neutrophil‐Driven Cascade‐Targeted Nanocarriers Restore Mitochondrial Homeostasis to Ameliorate Renal Ischemia–Reperfusion Injury. Hangbin Ma, et al. Adv Sci (Weinh). 2026 May;13(30). PMC13248797, F1
Pathway figure: The NKN‐LNP structure and its therapeutic mechanism for ischemia‐reperfusion injury‐induced AKI
